ModelSEED biochemistry: compounds

3,5,6-trichloro-2(1H)-pyridinone (cpd33175): formula C5HCl3NO, charge -1, mass 198.436; SMILES O=c1[n-]c(Cl)c(Cl)cc1Cl; InChIKey WCYYAQFQZQEUEN-UHFFFAOYSA-M; synonyms 2,3,5-trichloro-6-pyridinol; 2,3,5-trichloropyridine-6-ol; 3,5,6-trichloro-2-hydroxypyridine; 3,5,6-trichloro-2-pyridone; 3,5,6-trichloropyridin-2-ol; 3,5,6-tris(chloranyl)pyridin-2-ol; TCPy; TCpyol; MetaCyc CPD-16802; ChEBI 143794; reaction: O2 + FADH2 + 3,5,6-trichloro-2(1H)-pyridinone => H2O + FAD + Cl- + 3,6-dichloropyridine-2,5-dione (rxn49468)
4beta-hydroxyprobotryane (cpd33176): formula C15H26O2, charge 0, mass 238.369; SMILES C[C@@H]1C[C@H](O)[C@H]2C(C)(C)C[C@]3(C)CC[C@@H]1[C@@]23O; InChIKey XQNFHOWLZXWUQN-PIHSVORRSA-N; MetaCyc CPD-20910
alpha-cis/cis-mycolate (M. tuberculosis) (cpd33177): formula C80H155O3, charge -1, mass 1165.103; SMILES CCCCCCCCCCCCCCCCCCCCCCCCCC[C@@H](C(=O)[O-])[C@H](O)CCCCCCCCCCCCCC1CC1CCCCCCCCCCCCCCC1CC1CCCCCCCCCCCCCCCCCC; InChIKey XFFCDPMTMAKHMF-KOOJLLMASA-M; synonyms alpha-cis/cis-mycolic acid (M. tuberculosis); MetaCyc CPD-19453
8-heptadecane (cpd33178): formula C17H34, charge 0, mass 238.456; SMILES CCCCCCCC=CCCCCCCCC; InChIKey BIQKRILZMDQPHI-UHFFFAOYSA-N; MetaCyc CPD-20704
formyl-methanofuran c (cpd33179): formula C35H39N4O17, charge -5, mass 787.71; SMILES O=CNCc1cc(COc2ccc(CCNC(=O)CC[C@H](NC(=O)CC[C@H](NC(=O)C(O)CC(C(=O)[O-])C(CCC(=O)[O-])C(=O)[O-])C(=O)[O-])C(=O)[O-])cc2)co1; InChIKey BEVXIJGKYBFTMB-WTMZWYFGSA-I; MetaCyc CPD-17233
N-methylhydrazine (cpd33182): formula CH6N2, charge 0, mass 46.072; SMILES CNN; InChIKey HDZGCSFEDULWCS-UHFFFAOYSA-N; MetaCyc CPD-17682
(-)-isoarctigenin (cpd33183): formula C21H24O6, charge 0, mass 372.417; SMILES COc1cc(C[C@H]2COC(=O)[C@@H]2Cc2ccc(OC)c(OC)c2)ccc1O; InChIKey NWFYESYCEQICQP-JKSUJKDBSA-N; synonyms isoarctigenin; MetaCyc CPD-17601; reaction: S-Adenosyl-L-methionine + Matairesinol <=> S-Adenosyl-homocysteine + H+ + (-)-isoarctigenin (rxn45864)
4-amino-4,6-dideoxy-D-glucose (cpd33184): formula C6H14NO4, charge 1, mass 164.181; SMILES C[C@H]1OC(O)[C@H](O)[C@@H](O)[C@@H]1[NH3+]; InChIKey RJKBJEZZABBYBA-GASJEMHNSA-O; synonyms 4-amino-4-deoxy-D-quinovose; Qui4N; viosamine; MetaCyc CPD-15592
(+)-DCA-L (cpd33187): formula C20H20O6, charge 0, mass 356.374; SMILES COc1cc([C@H]2Oc3c(OC)cc(/C=C/C=O)cc3[C@@H]2CO)ccc1O; InChIKey GWCSSLSMGCFIFR-LNFBDUAVSA-N; synonyms (+)-dehydrodiconiferyl aldehyde; (2E)-3-[(2S,3R)-2-(4-hydroxy-3-methoxyphenyl)-3-(hydroxymethyl)-7-methoxy-2,3-dihydrobenzofuran-5-yl] acrylaldehyde; MetaCyc CPD-18962
2,3-dinitrotoluene (cpd33188): formula C7H6N2O4, charge 0, mass 182.135; SMILES Cc1cccc([N+](=O)[O-])c1[N+](=O)[O-]; InChIKey DYSXLQBUUOPLBB-UHFFFAOYSA-N; synonyms 1-methyl-2,3-dinitrobenzene; 2,3-DNT; MetaCyc CPD-18108; ChEBI 142287; reaction: NADH + O2 + H+ + 2,3-dinitrotoluene => NAD + Nitrite + 4-methyl-3-nitrocatechol (rxn46945)
8-O-methylnectriafurone (cpd33189): formula C16H14O7, charge 0, mass 318.282; SMILES COc1cc(OC)c2c(c1O)C(=O)c1c(coc1C(C)O)C2=O; InChIKey MZKMQTBWJGHUTB-UHFFFAOYSA-N; MetaCyc CPD-18188; reaction: 8-O-methylfusarubin alcohol => 2 H+ + 8-O-methylnectriafurone (rxn45794)
LBA1 (cpd33190): formula C60H63O36, charge -1, mass 1360.136; SMILES O=C([O-])CC(=O)OC[C@H]1O[C@@H](Oc2cc3c(=O)[cH-]c(=[O+][C@@H]4O[C@H](COC(=O)/C=C/c5ccc(O[C@@H]6O[C@H](COC(=O)/C=C/c7ccc(O[C@@H]8O[C@H](CO)[C@@H](O)[C@H](O)[C@H]8O)c(O)c7)[C@@H](O)[C@H](O)[C@H]6O)c(O)c5)[C@@H](O)[C@H](O)[C@H]4O)cc-3oc2-c2cc(O)c(O)c(O)c2)[C@H](O)[C@@H](O)[C@@H]1O; InChIKey YIGWHEBKCOWVMQ-BHKYSLMUSA-M; synonyms Leschenaultia blue anthocyanin 1; delphinidin 3-O-[6-O-(malonyl)-beta-D-glucopyranoside]-7-O-[6-O-(4-O-(6-O-(4-O-(beta-D-glucopyranosyl)-trans-caffeoyl)-beta-D-glucopyranosyl)-; MetaCyc CPD-16605
1alpha-hydroxy-medicarpin (cpd33191): formula C16H14O5, charge 0, mass 286.284; SMILES COc1ccc2c(c1)O[C@@H]1[C@H]2COC2=CC(=O)C=CC21O; InChIKey ADSQTWKKQGAOFT-PNMZXMJCSA-N; synonyms 1alpha-hydroxymedicarpin; MetaCyc CPD-17458; reaction: O2 + H+ + (-)-Medicarpin + NADH-P-OR-NOP <=> H2O + NAD-P-OR-NOP + 1alpha-hydroxy-medicarpin (rxn40701)
8-epi-isoafricanol (cpd33193): formula C15H26O, charge 0, mass 222.37; SMILES C[C@@H]1CC[C@H]2[C@]3(C)C[C@@H]3CC(C)(C)C[C@]12O; InChIKey KVFZUTBKAXAVDX-NUNXZZDCSA-N; MetaCyc CPD-20076
L-Val-L-Glu (cpd33195): formula C10H17N2O5, charge -1, mass 245.255; SMILES CC(C)[C@H]([NH3+])C(=O)N[C@@H](CCC(=O)[O-])C(=O)[O-]; InChIKey UPJONISHZRADBH-XPUUQOCRSA-M; synonyms L-valyl-L-glutamate; Val-Glu; MetaCyc CPD-20364
(1R,2R)-2-amino-1-phenylpropan-1-ol (cpd33198): formula C9H14NO, charge 1, mass 152.216; SMILES C[C@@H]([NH3+])[C@H](O)c1ccccc1; InChIKey DLNKOYKMWOXYQA-APPZFPTMSA-O; synonyms (-)-norpseudoephedrine; (1R,2R)-(-)-norpseudoephedrine; (1R,2R)-norpseudoephedrine; phenylpropanolamine; MetaCyc CPD-20957
guadinomic acid (cpd33200): formula C10H18N4O4, charge 0, mass 257.269; SMILES NC(=O)N1CC(C[C@H](O)CCCC(=O)[O-])[NH+]=C1N; InChIKey CXRAZENRYGPIMC-COBSHVIPSA-N; MetaCyc CPD-18227
INH-NADH adduct (cpd33201): formula C27H30N8O15P2, charge -2, mass 768.526; SMILES NC(=O)C1=CN([C@@H]2O[C@H](COP(=O)([O-])OP(=O)([O-])OC[C@H]3O[C@@H](n4cnc5c(N)ncnc54)[C@H](O)[C@@H]3O)[C@@H](O)[C@H]2O)C=CC1C(=O)c1ccncc1; InChIKey GZPCDCKLGMEXOS-HZLQZMKMSA-L; synonyms isoniazid-NADH adduct; isonicotinate acyl-NADH adduct; isonicotinyl-NAD; MetaCyc CPD-20008; reaction: NAD + NADH + 2 isonicotinate acyl radical <=> H+ + 2 INH-NADH adduct (rxn42238)
12-epi-hapalindole U (cpd33202): formula C21H24N2, charge 0, mass 304.434; SMILES [C-]#[N+][C@@H]1[C@@H]2c3c[nH]c4cccc(c34)C(C)(C)[C@H]2CC[C@@]1(C)C=C; InChIKey SLUFHMQYBPOTFZ-BQBKMSKFSA-N; synonyms (6aS,9S,10R,10aS)-9-ethenyl-10-isocyano-6,6,9-trimethyl-2,2a,6,6a,7,8,9,10,10a,10c-decahydronaphtho[1,2,3-cd]indole; MetaCyc CPD-20794; ChEBI 140441; reaction: 3-geranyl-3-[(Z)-2-isocyanoethenyl]-1H-indole <=> 12-epi-hapalindole U (rxn40687)
4a,4b-dimethylhexahydro-1,3,6,8-tetraazabiphenylene-2,4,5,7-tetrone (cpd33204): formula C10H12N4O4, charge 0, mass 252.229; SMILES CC12C(=O)NC(=O)NC1C1(C)C(=O)NC(=O)NC21; InChIKey PVUJRIKJHMXMHU-UHFFFAOYSA-N; synonyms cyclobutane thymine dimer; thymine dimer; MetaCyc CPD-20484; reaction: 2 H2O + DNA-thymidine-dimer <=> 2 DNA-containing-a-Apyrimidinic-Sites + 4a,4b-dimethylhexahydro-1,3,6,8-tetraazabiphenylene-2,4,5,7-tetrone (rxn45310)
L-Ala-gamma-D-glu-L-Lys-D-Ala (cpd33205): formula C17H31N5O7, charge 0, mass 417.461; SMILES C[C@H]([NH3+])C(=O)N[C@@H](CCC(=O)N[C@@H](CCCC[NH3+])C(=O)N[C@H](C)C(=O)[O-])C(=O)[O-]; InChIKey XJIDMERGIYRDKC-USZNOCQGSA-N; synonyms L-alanyl-gamma-D-glutamyl-L-lysyl-D-alanine; peptidoglycan tetrapeptide; MetaCyc CPD-20750; reaction: H2O + L-Ala-g-D-Glu-L-Lys-D-Ala-D-Ala) <=> D-Alanine + L-Ala-gamma-D-glu-L-Lys-D-Ala (rxn45713)
3',4'-dimethylquercetin (cpd33207): formula C17H13O7, charge -1, mass 330.293; SMILES COc1ccc(-c2oc3cc([O-])cc(O)c3c(=O)c2O)cc1OC; InChIKey MHALJYZRPGYQSI-UHFFFAOYSA-M; synonyms quercetin 3',4'-dimethyl ether; MetaCyc CPD-14949; reaction: S-Adenosyl-L-methionine + Isorhamnetin <=> S-Adenosyl-homocysteine + H+ + 3',4'-dimethylquercetin (rxn40858)
2-azidoethanesulfonate (cpd33209): formula C2H4N3O3S, charge -1, mass 150.132; SMILES [N-]=[N+]=NCCS(=O)(=O)[O-]; InChIKey DFIUOTYMZBUXCD-UHFFFAOYSA-M; MetaCyc CPD-19585
acetyl-methanofuran b (cpd33211): formula C31H39N5O12, charge -2, mass 673.675; SMILES CC(=O)NCc1cc(COc2ccc(CCNC(=O)CC[C@H](NC(=O)CC[C@H](NC(=O)CC[C@H]([NH3+])C(=O)[O-])C(=O)[O-])C(=O)[O-])cc2)co1; InChIKey HCMTXGFCWLRSJY-SDHOMARFSA-L; MetaCyc CPD-17237
13-deoxyarmellide A (cpd33212): formula C24H32O7, charge 0, mass 432.513; SMILES COc1cc(C)c(C(=O)OCC2=CC3CC(C)(C)[C@H](O)[C@@H]3[C@@]3(C)C[C@@H](O)[C@@]23O)c(O)c1; InChIKey LBEGSQVVWJVFHH-MFWOBCTISA-N; MetaCyc CPD-20189
3-acetylpyridine (cpd33213): formula C7H7NO, charge 0, mass 121.138; SMILES CC(=O)c1cccnc1; InChIKey WEGYGNROSJDEIW-UHFFFAOYSA-N; MetaCyc CPD-18883
(9Z,12E)-9,12-tetradecadienyl acetate (cpd33214): formula C16H28O2, charge 0, mass 252.396; SMILES C/C=C/C/C=C\CCCCCCCCOC(C)=O; InChIKey ZZGJZGSVLNSDPG-FDTUMDBZSA-N; synonyms (9Z,12E)-tetradeca-9,12-dien-1-yl acetate; (Z,E)-9,12-tetradecenyl acetate; MetaCyc CPD-17467
(R)-3,4-dihydroxymandelonitrile (cpd33215): formula C8H7NO3, charge 0, mass 165.148; SMILES N#C[C@H](O)c1ccc(O)c(O)c1; InChIKey CRISWXPNFWRXSH-QMMMGPOBSA-N; MetaCyc CPD-14592; reaction: UDP-glucose + (R)-3,4-dihydroxymandelonitrile <=> UDP + H+ + 3,4-dihydroxymandelonitrile beta-D-glucoside (rxn46784)
phosphatidylethanolamine (1-palmitoyl, 2-cis-vaccenoyl) (cpd33216): formula C39H76NO8P, charge 0, mass 718.005; SMILES CCCCCC/C=C\CCCCCCCCCC(=O)O[C@H](COC(=O)CCCCCCCCCCCCCCC)COP(=O)([O-])OCC[NH3+]; InChIKey LYJWNHGFGVVCAO-IEHWZJNJSA-N; MetaCyc CPD-18369
TDP-6-deoxy-D-glucose (cpd33223): formula C16H24N2O15P2, charge -2; SMILES Cc1cn([C@H]2C[C@H](O)[C@@H](COP(=O)([O-])OP(=O)([O-])O[C@H]3O[C@H](C)[C@@H](O)[C@H](O)[C@H]3O)O2)c(=O)[nH]c1=O; InChIKey ZOSQFDVXNQFKBY-LPGAPTBISA-L; synonyms TDP-D-quinovose; dTDP-6-deoxy-alpha-D-glucose; dTDP-alpha-D-quinovose; MetaCyc CPD0-2617
an omega-saturated C55 dolichol phosphate group (cpd33224): formula C55H93O4P, mass 849.311; synonyms an omega-saturated dolichol-11 phosphate group; MetaCyc OMEGA-C55-DOLICHOL-P-GROUP
Avenic acid A (cpd33226): formula C12H21N2O8, charge -1, mass 321.306; SMILES O=C([O-])C(O)CC[NH2+][C@@H](CC[NH2+][C@@H](CCO)C(=O)[O-])C(=O)[O-]; InChIKey QUKMQOBHQMWLLR-JVIMKECRSA-M; synonyms avenate A; MetaCyc CPD-19378; reaction: Avenic acid A => H2O + H+ + 2'-Deoxymugineic acid (rxn45685)
phosphatidylglycerolphosphate (1-palmitoyl, 2-cis-vaccenoyl) (cpd33228): formula C40H75O13P2, charge -3, mass 825.972; SMILES CCCCCC/C=C\CCCCCCCCCC(=O)O[C@H](COC(=O)CCCCCCCCCCCCCCC)COP(=O)([O-])OC[C@@H](O)COP(=O)([O-])[O-]; InChIKey BMNRKKFJIDDAOJ-GPJPVTGXSA-K; MetaCyc CPD-18360
(2R,3R)-2,3-diphenyloxirane (cpd33229): formula C14H12O, charge 0, mass 196.248; SMILES c1ccc([C@H]2O[C@@H]2c2ccccc2)cc1; InChIKey ARCJQKUWGAZPFX-ZIAGYGMSSA-N; synonyms R-trans-stilbene oxide; MetaCyc CPD-20316
(methylsulfanyl)benzene (cpd33230): formula C7H8S, charge 0, mass 124.2; SMILES CSc1ccccc1; InChIKey HNKJADCVZUBCPG-UHFFFAOYSA-N; synonyms (methylthio)benzene; methyl phenyl sulfide; methylphenylsulfide; methylthiobenzene; phenyl methyl sulfide; phenylthiomethane; thioanisole; MetaCyc CPD-14757; reaction: S-Adenosyl-L-methionine + thiophenol <=> S-Adenosyl-homocysteine + (methylsulfanyl)benzene (rxn45874)
6-Hydroxylaminopurine (cpd33231): formula C5H4N5O, charge -1, mass 151.127; SMILES ON=c1[n-]cnc2[nH]cnc12; InChIKey ZCWLYASTSBDMMT-UHFFFAOYSA-N; synonyms 6-N-hydroxyaminopurine; 6-hydroxyaminopurine; HAP; N(6)-Hydroxyadenine; N-(7H-purin-6-yl)hydroxylamine; N-Hydroxyadenine; MetaCyc CPD-15922; reaction: Donor-H2 + 6-Hydroxylaminopurine <=> H2O + Adenine + Acceptor (rxn60697)
5,6-dihydroxyuracil (cpd33234): formula C4H3N2O4, charge -1, mass 144.087; SMILES O=c1[nH]c([O-])c(O)c(=O)[nH]1; InChIKey YFQOVSGFCVQZSW-UHFFFAOYSA-M; synonyms isodialuric acid; MetaCyc CPD-18018; ChEBI 140629; reaction: O2 + FMNH2 => H+ + D-Erythrose4-phosphate + Dimethylbenzimidazole + 5,6-dihydroxyuracil (rxn49788)
mycalamide A (cpd33236): formula C24H41NO10, charge 0, mass 503.589; SMILES C=C1C[C@](OC)([C@H](O)C(=O)N[C@H]2OCO[C@H]3[C@H]2O[C@H](C[C@H](O)CO)C(C)(C)[C@@H]3OC)O[C@H](C)[C@@H]1C; InChIKey IJASURGZDJYQGF-JBHOHIEMSA-N; MetaCyc CPD-21480
(4R,6S,8S,10Z,12R,14R,16E,18R,19R,20S,21S)-11,19,21trihydroxy22[(2S,5S)5[(2R,5S)5[(1R)1 hydroxyethyl]5methyloxolan2yl]5methyloxolan2-yl] 4,6,8,12,14,18, 20 heptamethyl-9-oxodocosa-10,16-dienoate (cpd33237): formula C41H71O9, charge -1, mass 708.006; SMILES C[C@H](CCC(=O)[O-])C[C@H](C)C[C@H](C)C(=O)/C=C(\O)[C@H](C)C[C@H](C)C/C=C/[C@@H](C)[C@@H](O)[C@@H](C)[C@@H](O)C[C@@H]1CC[C@@](C)([C@H]2CC[C@@](C)([C@@H](C)O)O2)O1; InChIKey PGHMRUGBZOYCAA-ADZNBVRBSA-M; synonyms ionomycin; MetaCyc CPD-16694